Subunit: IL17C
Organism: Homo sapiens

Complexes listed under this subunit:
- Interleukin-17C complex: IL17C x2 [ComplexPortal; PMID 32174926, 28254169, 30356086, 34293699, 14755292, 37263138]